Organism: Rhodobacterales bacterium HTCC2654
Source: RegPrecise 3
Regulator type: Transcription factor
Size: 7 genes in 1 operons
Method: comparative genomics reconstruction; positions are relative to the first gene's start codon

Regulated operons:
Operon chvI-chvG-Jann_0538-manX-RB2654_15936-phbH-RB2654_15946
  Sites: GATTCG-(12)-GATTCT at -90 (score 7.9); GATTCT-(13)-GATTCT at -72 (score 7.4)
  chvI (RB2654_15916): DNA-binding response regulator ChvI
  chvG (RB2654_15921): Sensor histidine kinase ChvG (EC 2.7.3.-)
  Jann_0538 (RB2654_15926): HPr kinase/phosphorylase (EC 2.7.1.-) (EC 2.7.4.-)
  manX (RB2654_15931): Uncharacterized P-loop ATPase protein UPF0042
  RB2654_15936: PTS system IIA component, mannose/fructose/sorbose (Man) family
  phbH (RB2654_15941): Phosphocarrier protein HPr EC=2.7.11.-
  RB2654_15946: hypothetical protein

Regulon: Chvl regulon
Regulator family: OmpR
Regulator locus tag: RB2654_15916
Regulog: Chvl - Rhodobacterales
